ARHGAP24 (Homo sapiens): relations recorded in Comparative Toxicogenomics Database
Pathway Commons computed the links between genes from records about chemicals. Many just mean that two genes share a chemical or a treatment in the cited papers.

ARHGAP24 has its expression controlled by NOG [PMID 27188386]; PPARA [PMID 19710929].
ARHGAP24 is affected by (-)-epigallocatechin 3-gallate [PMID 22079256]; 17beta-estradiol [PMID 31614463]; 2,3,7,8-tetrachlorodibenzodioxine [PMID 21570461, 22298810]; CGP 52608 [PMID 28238834]; FR900359 [PMID 37730182]; N(alpha)-methyl-L-tryptophan [PMID 31054353]; S-(1,2-dichlorovinyl)-L-cysteine [PMID 35811015]; aflatoxin B1 [PMID 27153756]; all-trans-retinoic acid [PMID 21934132]; aristolochic acid A [PMID 33212167]; belinostat [PMID 26272509, 27188386]; benzo[a]pyrene [PMID 27901495, 30157460]; bis(2-ethylhexyl) phthalate [PMID 31163220]; bisphenol A [PMID 25181051, 29275510, 30816183]; butanal [PMID 26079696]; chromium(6+) [PMID 30690063]; cisplatin [PMID 20705681, 21603599, 27392435]; cobalt dichloride [PMID 19320972]; cyclosporin A [PMID 19770486, 27989131]; dorsomorphin [PMID 27188386]; entinostat [PMID 27188386]; formaldehyde [PMID 23416264]; lipopolysaccharide [PMID 35811015]; melphalan [PMID 22363485]; methylmercury chloride [PMID 28001369].
ARHGAP24 is affected by nickel atom [PMID 25583101]; ozone [PMID 35430440]; paclitaxel [PMID 20705681]; panobinostat [PMID 27188386]; paracetamol [PMID 26690555]; pentanal [PMID 26079696]; phenylmercury acetate [PMID 26272509, 27188386]; pirinixic acid [PMID 19710929]; potassium chromate [PMID 22079256, 22714537]; protein kinase inhibitor [PMID 28003376]; silicon dioxide [PMID 23806026]; sodium arsenite [PMID 22714537, 28589171]; sunitinib [PMID 31533062]; trichostatin A [PMID 24935251]; triclosan [PMID 30510588]; valproic acid [PMID 17963808, 23179753, 24383497, 24935251, 25979313, 26272509 and 1 more]; vorinostat [PMID 27188386]; zoledronic acid [PMID 24714768].
ARHGAP24 is in a complex with RORA.